A lipid-related gene of Rattus norvegicus (LIPID MAPS Proteome Database).

Similarity: Belongs to the pancreatic ribonuclease family
GO function: actin binding (ISS); copper ion binding (ISS); endonuclease activity (IEA); heparin binding (ISS); nucleic acid binding (IEA); receptor binding (ISS); ribonuclease activity (ISS)
GO process: actin filament polymerization (ISS); activation of phospholipase A2 activity (ISS); activation of phospholipase C activity (IDA); angiogenesis (ISS); diacylglycerol biosynthetic process (ISS); liver development (IEP); negative regulation of smooth muscle cell proliferation (ISS); positive regulation of endothelial cell proliferation (ISS); positive regulation of protein secretion (ISS); response to hypoxia (ISS); RNA phosphodiester bond hydrolysis (ISS); rRNA transcription (ISS)
GO component: angiogenin-PRI complex (ISS); basal lamina (ISS); extracellular space (ISS); nucleolus (IDA); nucleus (ISS)
Domains: Pancreatic ribonuclease; Ribonuclease A, active site; Ribonuclease A-domain

Together, these records describe Ang, angiogenin, ribonuclease, RNase A family, 5 (Rattus norvegicus).